MNXR162064: Phospholipid: diacylglycerol acyltransferase (16:0/16:0/18:2(9Z,12Z))

Reaction: 1-18:2(9Z,12Z)-2-lysophosphatidylcholine (MNXM1091653) + Triacylglycerol (16:0/16:0/18:2(9Z,12Z)) (MNXM1094174) = Phosphatidylcholine(18:2(9Z,12Z)/18:2(9Z,12Z)) (MNXM1093777) + 1,2-dihexadecanoyl-sn-glycerol (MNXM3132)
Not balanced or not checked.

The same reaction in each source database:
- BiGG PLDAGAT_PALM_PALM_LNA_PC_5_c (Phospholipid: diacylglycerol acyltransferase (16:0/16:0/18:2(9Z,12Z))): 1-18:2(9Z,12Z)-2-lysophosphatidylcholine + Triacylglycerol (16:0/16:0/18:2(9Z,12Z)) = 1,2-Diacyl-sn-glycerol (dihexadecanoyl, n-C16:0) + Phosphatidylcholine(18:2(9Z,12Z)/18:2(9Z,12Z))
